Phosphatidylethanolamine biosynthesis in Shewanella sp. (strain ANA-3)

Class: Phospholipid metabolism

Sub-pathway: phosphatidylethanolamine from CDP-diacylglycerol
Step 2 of 2: Phosphatidylserine decarboxylase proenzyme, gene psd (Shewana3_0588), UniProt A0KSQ8, EC 4.1.1.65
  a 1,2-diacyl-sn-glycero-3-phospho-L-serine + H(+) = a 1,2-diacyl-sn-glycero-3-phosphoethanolamine + CO2 [RHEA:20828]
  Cofactors: pyruvate
  Location: Cell membrane; Peripheral membrane protein
  Function: Catalyzes the formation of phosphatidylethanolamine (PtdEtn) from phosphatidylserine (PtdSer).
  Evidence for the pathway: by sequence model
